Pathway: AMP biosynthesis via de novo pathway
Organism: Wolbachia pipientis wMel

Class: Purine metabolism

Sub-pathway: AMP from IMP
Step 1 of 2: Adenylosuccinate synthetase, gene purA (WD_0337), UniProt Q73I44, EC 6.3.4.4
  IMP + L-aspartate + GTP = N(6)-(1,2-dicarboxyethyl)-AMP + GDP + phosphate + 2 H(+) [RHEA:15753]
  Cofactors: Mg(2+)
  Location: Cytoplasm
  Evidence for the pathway: by sequence model
